perfluoro-n-nonanoic acid (part 3 of 3)
Gadus morhua, Comparative Toxicogenomics Database, MeSH C101816

- [perfluorooctane sulfonic acid co-treated with perfluorooctanoic acid co-treated with perfluoro-n-nonanoic acid] results in increased expression of PHF2 mRNA (PMID 33138996)
- [perfluorooctane sulfonic acid co-treated with perfluorooctanoic acid co-treated with perfluoro-n-nonanoic acid] results in increased expression of PHLDA3 mRNA (PMID 33138996)
- [perfluorooctane sulfonic acid co-treated with perfluorooctanoic acid co-treated with perfluoro-n-nonanoic acid] results in increased expression of PHYHD1 mRNA (PMID 33138996)
- [perfluorooctane sulfonic acid co-treated with perfluorooctanoic acid co-treated with perfluoro-n-nonanoic acid] results in increased expression of PI15A mRNA (PMID 33138996)
- [perfluorooctane sulfonic acid co-treated with perfluorooctanoic acid co-treated with perfluoro-n-nonanoic acid] results in increased expression of PKP2 mRNA (PMID 33138996)
- [perfluorooctane sulfonic acid co-treated with perfluorooctanoic acid co-treated with perfluoro-n-nonanoic acid] results in increased expression of PLEK mRNA (PMID 33138996)
- [perfluorooctane sulfonic acid co-treated with perfluorooctanoic acid co-treated with perfluoro-n-nonanoic acid] results in increased expression of PLEKHH2 mRNA (PMID 33138996)
- [perfluorooctane sulfonic acid co-treated with perfluorooctanoic acid co-treated with perfluoro-n-nonanoic acid] results in increased expression of PLOD1A mRNA (PMID 33138996)
- [perfluorooctane sulfonic acid co-treated with perfluorooctanoic acid co-treated with perfluoro-n-nonanoic acid] results in increased expression of PLPP3 mRNA (PMID 33138996)
- [perfluorooctane sulfonic acid co-treated with perfluorooctanoic acid co-treated with perfluoro-n-nonanoic acid] results in increased expression of PLTP mRNA (PMID 33138996)
- [perfluorooctane sulfonic acid co-treated with perfluorooctanoic acid co-treated with perfluoro-n-nonanoic acid] results in increased expression of PLXDC2 mRNA (PMID 33138996)
- [perfluorooctane sulfonic acid co-treated with perfluorooctanoic acid co-treated with perfluoro-n-nonanoic acid] results in increased expression of PLXNA3 mRNA (PMID 33138996)
- [perfluorooctane sulfonic acid co-treated with perfluorooctanoic acid co-treated with perfluoro-n-nonanoic acid] results in decreased expression of PMELA mRNA (PMID 33138996)
- [perfluorooctane sulfonic acid co-treated with perfluorooctanoic acid co-treated with perfluoro-n-nonanoic acid] results in increased expression of PMP22A mRNA (PMID 33138996)
- [perfluorooctane sulfonic acid co-treated with perfluorooctanoic acid co-treated with perfluoro-n-nonanoic acid] results in increased expression of POPDC1 mRNA (PMID 33138996)
- [perfluorooctane sulfonic acid co-treated with perfluorooctanoic acid co-treated with perfluoro-n-nonanoic acid] results in increased expression of PPL mRNA (PMID 33138996)
- [perfluorooctane sulfonic acid co-treated with perfluorooctanoic acid co-treated with perfluoro-n-nonanoic acid] results in increased expression of PPP1R13L mRNA (PMID 33138996)
- [perfluorooctane sulfonic acid co-treated with perfluorooctanoic acid co-treated with perfluoro-n-nonanoic acid] results in increased expression of PPP6C mRNA (PMID 33138996)
- [perfluorooctane sulfonic acid co-treated with perfluorooctanoic acid co-treated with perfluoro-n-nonanoic acid] results in increased expression of PPP6R2B mRNA (PMID 33138996)
- [perfluorooctane sulfonic acid co-treated with perfluorooctanoic acid co-treated with perfluoro-n-nonanoic acid] results in decreased expression of PREX1 mRNA (PMID 33138996)
- [perfluorooctane sulfonic acid co-treated with perfluorooctanoic acid co-treated with perfluoro-n-nonanoic acid] results in increased expression of PRICKLE1A mRNA (PMID 33138996)
- [perfluorooctane sulfonic acid co-treated with perfluorooctanoic acid co-treated with perfluoro-n-nonanoic acid] results in increased expression of PRMT8B mRNA (PMID 33138996)
- [perfluorooctane sulfonic acid co-treated with perfluorooctanoic acid co-treated with perfluoro-n-nonanoic acid] results in increased expression of PROM1B mRNA (PMID 33138996)
- [perfluorooctane sulfonic acid co-treated with perfluorooctanoic acid co-treated with perfluoro-n-nonanoic acid] results in increased expression of PRSS12 mRNA (PMID 33138996)
- [perfluorooctane sulfonic acid co-treated with perfluorooctanoic acid co-treated with perfluoro-n-nonanoic acid] results in increased expression of PSTPIP1A mRNA (PMID 33138996)
- [perfluorooctane sulfonic acid co-treated with perfluorooctanoic acid co-treated with perfluoro-n-nonanoic acid] results in increased expression of PTGER4B mRNA (PMID 33138996)
- [perfluorooctane sulfonic acid co-treated with perfluorooctanoic acid co-treated with perfluoro-n-nonanoic acid] results in increased expression of PTGFR mRNA (PMID 33138996)
- [perfluorooctane sulfonic acid co-treated with perfluorooctanoic acid co-treated with perfluoro-n-nonanoic acid] results in increased expression of PTGIS mRNA (PMID 33138996)
- [perfluorooctane sulfonic acid co-treated with perfluorooctanoic acid co-treated with perfluoro-n-nonanoic acid] results in increased expression of PTHLHA mRNA (PMID 33138996)
- [perfluorooctane sulfonic acid co-treated with perfluorooctanoic acid co-treated with perfluoro-n-nonanoic acid] results in increased expression of PTP4A1 mRNA (PMID 33138996)
- [perfluorooctane sulfonic acid co-treated with perfluorooctanoic acid co-treated with perfluoro-n-nonanoic acid] results in increased expression of PTPRF mRNA (PMID 33138996)
- [perfluorooctane sulfonic acid co-treated with perfluorooctanoic acid co-treated with perfluoro-n-nonanoic acid] results in increased expression of PXDN mRNA (PMID 33138996)
- [perfluorooctane sulfonic acid co-treated with perfluorooctanoic acid co-treated with perfluoro-n-nonanoic acid] results in increased expression of PXMP2 mRNA (PMID 33138996)
- [perfluorooctane sulfonic acid co-treated with perfluorooctanoic acid co-treated with perfluoro-n-nonanoic acid] results in increased expression of RAB33BA mRNA (PMID 33138996)
- [perfluorooctane sulfonic acid co-treated with perfluorooctanoic acid co-treated with perfluoro-n-nonanoic acid] results in increased expression of RADIL mRNA (PMID 33138996)
- [perfluorooctane sulfonic acid co-treated with perfluorooctanoic acid co-treated with perfluoro-n-nonanoic acid] results in increased expression of RAI14 mRNA (PMID 33138996)
- [perfluorooctane sulfonic acid co-treated with perfluorooctanoic acid co-treated with perfluoro-n-nonanoic acid] results in decreased expression of RALGAPB mRNA (PMID 33138996)
- [perfluorooctane sulfonic acid co-treated with perfluorooctanoic acid co-treated with perfluoro-n-nonanoic acid] results in increased expression of RAMP3 mRNA (PMID 33138996)
- [perfluorooctane sulfonic acid co-treated with perfluorooctanoic acid co-treated with perfluoro-n-nonanoic acid] results in increased expression of RASGEF1C mRNA (PMID 33138996)
- [perfluorooctane sulfonic acid co-treated with perfluorooctanoic acid co-treated with perfluoro-n-nonanoic acid] results in increased expression of RASGRF1 mRNA (PMID 33138996)
- [perfluorooctane sulfonic acid co-treated with perfluorooctanoic acid co-treated with perfluoro-n-nonanoic acid] results in increased expression of RASGRP3 mRNA (PMID 33138996)
- [perfluorooctane sulfonic acid co-treated with perfluorooctanoic acid co-treated with perfluoro-n-nonanoic acid] results in increased expression of RASSF4A mRNA (PMID 33138996)
- [perfluorooctane sulfonic acid co-treated with perfluorooctanoic acid co-treated with perfluoro-n-nonanoic acid] results in increased expression of RBM47 mRNA (PMID 33138996)
- [perfluorooctane sulfonic acid co-treated with perfluorooctanoic acid co-treated with perfluoro-n-nonanoic acid] results in increased expression of RBMS2B mRNA (PMID 33138996)
- [perfluorooctane sulfonic acid co-treated with perfluorooctanoic acid co-treated with perfluoro-n-nonanoic acid] results in increased expression of RBMS3 mRNA (PMID 33138996)
- [perfluorooctane sulfonic acid co-treated with perfluorooctanoic acid co-treated with perfluoro-n-nonanoic acid] results in increased expression of RBP2A mRNA (PMID 33138996)
- [perfluorooctane sulfonic acid co-treated with perfluorooctanoic acid co-treated with perfluoro-n-nonanoic acid] results in decreased expression of RECK mRNA (PMID 33138996)
- [perfluorooctane sulfonic acid co-treated with perfluorooctanoic acid co-treated with perfluoro-n-nonanoic acid] results in increased expression of RGMA mRNA (PMID 33138996)
- [perfluorooctane sulfonic acid co-treated with perfluorooctanoic acid co-treated with perfluoro-n-nonanoic acid] results in increased expression of RLBP1B mRNA (PMID 33138996)
- [perfluorooctane sulfonic acid co-treated with perfluorooctanoic acid co-treated with perfluoro-n-nonanoic acid] results in increased expression of RND1 mRNA (PMID 33138996)
- [perfluorooctane sulfonic acid co-treated with perfluorooctanoic acid co-treated with perfluoro-n-nonanoic acid] results in increased expression of RND3B mRNA (PMID 33138996)
- [perfluorooctane sulfonic acid co-treated with perfluorooctanoic acid co-treated with perfluoro-n-nonanoic acid] results in increased expression of RNF130 mRNA (PMID 33138996)
- [perfluorooctane sulfonic acid co-treated with perfluorooctanoic acid co-treated with perfluoro-n-nonanoic acid] results in increased expression of RTN4RL2A mRNA (PMID 33138996)
- [perfluorooctane sulfonic acid co-treated with perfluorooctanoic acid co-treated with perfluoro-n-nonanoic acid] results in increased expression of S100A10A mRNA (PMID 33138996)
- [perfluorooctane sulfonic acid co-treated with perfluorooctanoic acid co-treated with perfluoro-n-nonanoic acid] results in increased expression of S100A10B mRNA (PMID 33138996)
- [perfluorooctane sulfonic acid co-treated with perfluorooctanoic acid co-treated with perfluoro-n-nonanoic acid] results in increased expression of S1PR2 mRNA (PMID 33138996)
- [perfluorooctane sulfonic acid co-treated with perfluorooctanoic acid co-treated with perfluoro-n-nonanoic acid] results in increased expression of SASH3 mRNA (PMID 33138996)
- [perfluorooctane sulfonic acid co-treated with perfluorooctanoic acid co-treated with perfluoro-n-nonanoic acid] results in decreased expression of SCAF4A mRNA (PMID 33138996)
- [perfluorooctane sulfonic acid co-treated with perfluorooctanoic acid co-treated with perfluoro-n-nonanoic acid] results in increased expression of SCARA5 mRNA (PMID 33138996)
- [perfluorooctane sulfonic acid co-treated with perfluorooctanoic acid co-treated with perfluoro-n-nonanoic acid] results in increased expression of SCG3 mRNA (PMID 33138996)
- [perfluorooctane sulfonic acid co-treated with perfluorooctanoic acid co-treated with perfluoro-n-nonanoic acid] results in increased expression of SEMA3AA mRNA (PMID 33138996)
- [perfluorooctane sulfonic acid co-treated with perfluorooctanoic acid co-treated with perfluoro-n-nonanoic acid] results in increased expression of SEMA3AB mRNA (PMID 33138996)
- [perfluorooctane sulfonic acid co-treated with perfluorooctanoic acid co-treated with perfluoro-n-nonanoic acid] results in increased expression of SEMA4C mRNA (PMID 33138996)
- [perfluorooctane sulfonic acid co-treated with perfluorooctanoic acid co-treated with perfluoro-n-nonanoic acid] results in increased expression of SEMA5A mRNA (PMID 33138996)
- [perfluorooctane sulfonic acid co-treated with perfluorooctanoic acid co-treated with perfluoro-n-nonanoic acid] results in increased expression of SEPTIN12 mRNA (PMID 33138996)
- [perfluorooctane sulfonic acid co-treated with perfluorooctanoic acid co-treated with perfluoro-n-nonanoic acid] results in increased expression of SERPINH1A mRNA (PMID 33138996)
- [perfluorooctane sulfonic acid co-treated with perfluorooctanoic acid co-treated with perfluoro-n-nonanoic acid] results in increased expression of SETBP1 mRNA (PMID 33138996)
- [perfluorooctane sulfonic acid co-treated with perfluorooctanoic acid co-treated with perfluoro-n-nonanoic acid] results in increased expression of SFXN1 mRNA (PMID 33138996)
- [perfluorooctane sulfonic acid co-treated with perfluorooctanoic acid co-treated with perfluoro-n-nonanoic acid] results in increased expression of SH3BP4 mRNA (PMID 33138996)
- [perfluorooctane sulfonic acid co-treated with perfluorooctanoic acid co-treated with perfluoro-n-nonanoic acid] results in increased expression of SIK2B mRNA (PMID 33138996)
- [perfluorooctane sulfonic acid co-treated with perfluorooctanoic acid co-treated with perfluoro-n-nonanoic acid] results in increased expression of SKIA mRNA (PMID 33138996)
- [perfluorooctane sulfonic acid co-treated with perfluorooctanoic acid co-treated with perfluoro-n-nonanoic acid] results in increased expression of SLC16A3 mRNA (PMID 33138996)
- [perfluorooctane sulfonic acid co-treated with perfluorooctanoic acid co-treated with perfluoro-n-nonanoic acid] results in increased expression of SLC16A6B mRNA (PMID 33138996)
- [perfluorooctane sulfonic acid co-treated with perfluorooctanoic acid co-treated with perfluoro-n-nonanoic acid] results in increased expression of SLC16A7 mRNA (PMID 33138996)
- [perfluorooctane sulfonic acid co-treated with perfluorooctanoic acid co-treated with perfluoro-n-nonanoic acid] results in increased expression of SLC16A9A mRNA (PMID 33138996)
- [perfluorooctane sulfonic acid co-treated with perfluorooctanoic acid co-treated with perfluoro-n-nonanoic acid] results in increased expression of SLC26A9 mRNA (PMID 33138996)
- [perfluorooctane sulfonic acid co-treated with perfluorooctanoic acid co-treated with perfluoro-n-nonanoic acid] results in increased expression of SLC2A6 mRNA (PMID 33138996)
- [perfluorooctane sulfonic acid co-treated with perfluorooctanoic acid co-treated with perfluoro-n-nonanoic acid] results in increased expression of SLC39A1 mRNA (PMID 33138996)
- [perfluorooctane sulfonic acid co-treated with perfluorooctanoic acid co-treated with perfluoro-n-nonanoic acid] results in increased expression of SLC43A2B mRNA (PMID 33138996)
- [perfluorooctane sulfonic acid co-treated with perfluorooctanoic acid co-treated with perfluoro-n-nonanoic acid] results in increased expression of SLC47A3 mRNA (PMID 33138996)
- [perfluorooctane sulfonic acid co-treated with perfluorooctanoic acid co-treated with perfluoro-n-nonanoic acid] results in decreased expression of SLC5A6A mRNA (PMID 33138996)
- [perfluorooctane sulfonic acid co-treated with perfluorooctanoic acid co-treated with perfluoro-n-nonanoic acid] results in increased expression of SLC7A7 mRNA (PMID 33138996)
- [perfluorooctane sulfonic acid co-treated with perfluorooctanoic acid co-treated with perfluoro-n-nonanoic acid] results in increased expression of SMAD6 mRNA (PMID 33138996)
- [perfluorooctane sulfonic acid co-treated with perfluorooctanoic acid co-treated with perfluoro-n-nonanoic acid] results in increased expression of SMC1B mRNA (PMID 33138996)
- [perfluorooctane sulfonic acid co-treated with perfluorooctanoic acid co-treated with perfluoro-n-nonanoic acid] results in increased expression of SMOC2 mRNA (PMID 33138996)
- [perfluorooctane sulfonic acid co-treated with perfluorooctanoic acid co-treated with perfluoro-n-nonanoic acid] results in increased expression of SMTNL mRNA (PMID 33138996)
- [perfluorooctane sulfonic acid co-treated with perfluorooctanoic acid co-treated with perfluoro-n-nonanoic acid] results in increased expression of SMYD1B mRNA (PMID 33138996)
- [perfluorooctane sulfonic acid co-treated with perfluorooctanoic acid co-treated with perfluoro-n-nonanoic acid] results in increased expression of SNAI1A mRNA (PMID 33138996)
- [perfluorooctane sulfonic acid co-treated with perfluorooctanoic acid co-treated with perfluoro-n-nonanoic acid] results in increased expression of SNX10B mRNA (PMID 33138996)
- [perfluorooctane sulfonic acid co-treated with perfluorooctanoic acid co-treated with perfluoro-n-nonanoic acid] results in increased expression of SOCS3B mRNA (PMID 33138996)
- [perfluorooctane sulfonic acid co-treated with perfluorooctanoic acid co-treated with perfluoro-n-nonanoic acid] results in increased expression of SOX7 mRNA (PMID 33138996)
- [perfluorooctane sulfonic acid co-treated with perfluorooctanoic acid co-treated with perfluoro-n-nonanoic acid] results in increased expression of SP5A mRNA (PMID 33138996)
- [perfluorooctane sulfonic acid co-treated with perfluorooctanoic acid co-treated with perfluoro-n-nonanoic acid] results in increased expression of SPAG1 mRNA (PMID 33138996)
- [perfluorooctane sulfonic acid co-treated with perfluorooctanoic acid co-treated with perfluoro-n-nonanoic acid] results in increased expression of SPARC mRNA (PMID 33138996)
- [perfluorooctane sulfonic acid co-treated with perfluorooctanoic acid co-treated with perfluoro-n-nonanoic acid] results in decreased expression of SRL mRNA (PMID 33138996)
- [perfluorooctane sulfonic acid co-treated with perfluorooctanoic acid co-treated with perfluoro-n-nonanoic acid] results in increased expression of SRPX mRNA (PMID 33138996)
- [perfluorooctane sulfonic acid co-treated with perfluorooctanoic acid co-treated with perfluoro-n-nonanoic acid] results in increased expression of STAR mRNA (PMID 33138996)
- [perfluorooctane sulfonic acid co-treated with perfluorooctanoic acid co-treated with perfluoro-n-nonanoic acid] results in increased expression of STAT3 mRNA (PMID 33138996)
- [perfluorooctane sulfonic acid co-treated with perfluorooctanoic acid co-treated with perfluoro-n-nonanoic acid] results in increased expression of STX19 mRNA (PMID 33138996)
- [perfluorooctane sulfonic acid co-treated with perfluorooctanoic acid co-treated with perfluoro-n-nonanoic acid] results in increased expression of STXBP1A mRNA (PMID 33138996)
- [perfluorooctane sulfonic acid co-treated with perfluorooctanoic acid co-treated with perfluoro-n-nonanoic acid] results in increased expression of SUSD2 mRNA (PMID 33138996)
- [perfluorooctane sulfonic acid co-treated with perfluorooctanoic acid co-treated with perfluoro-n-nonanoic acid] results in increased expression of TAP1 mRNA (PMID 33138996)
- [perfluorooctane sulfonic acid co-treated with perfluorooctanoic acid co-treated with perfluoro-n-nonanoic acid] results in decreased expression of TBC1D25 mRNA (PMID 33138996)
- [perfluorooctane sulfonic acid co-treated with perfluorooctanoic acid co-treated with perfluoro-n-nonanoic acid] results in increased expression of TDH2 mRNA (PMID 33138996)
- [perfluorooctane sulfonic acid co-treated with perfluorooctanoic acid co-treated with perfluoro-n-nonanoic acid] results in increased expression of TENT5A mRNA (PMID 33138996)
- [perfluorooctane sulfonic acid co-treated with perfluorooctanoic acid co-treated with perfluoro-n-nonanoic acid] results in decreased expression of TERT mRNA (PMID 33138996)
- [perfluorooctane sulfonic acid co-treated with perfluorooctanoic acid co-treated with perfluoro-n-nonanoic acid] results in increased expression of TEX11 mRNA (PMID 33138996)
- [perfluorooctane sulfonic acid co-treated with perfluorooctanoic acid co-treated with perfluoro-n-nonanoic acid] results in increased expression of TEX2 mRNA (PMID 33138996)
- [perfluorooctane sulfonic acid co-treated with perfluorooctanoic acid co-treated with perfluoro-n-nonanoic acid] results in increased expression of TFPI2 mRNA (PMID 33138996)
- [perfluorooctane sulfonic acid co-treated with perfluorooctanoic acid co-treated with perfluoro-n-nonanoic acid] results in increased expression of TGFB1A mRNA (PMID 33138996)
- [perfluorooctane sulfonic acid co-treated with perfluorooctanoic acid co-treated with perfluoro-n-nonanoic acid] results in increased expression of TGFB2 mRNA (PMID 33138996)
- [perfluorooctane sulfonic acid co-treated with perfluorooctanoic acid co-treated with perfluoro-n-nonanoic acid] results in increased expression of TGFB3 mRNA (PMID 33138996)
- [perfluorooctane sulfonic acid co-treated with perfluorooctanoic acid co-treated with perfluoro-n-nonanoic acid] results in increased expression of TGFBR3 mRNA (PMID 33138996)
- [perfluorooctane sulfonic acid co-treated with perfluorooctanoic acid co-treated with perfluoro-n-nonanoic acid] results in increased expression of TGM1L1 mRNA (PMID 33138996)
- [perfluorooctane sulfonic acid co-treated with perfluorooctanoic acid co-treated with perfluoro-n-nonanoic acid] results in increased expression of TGM2B mRNA (PMID 33138996)
- [perfluorooctane sulfonic acid co-treated with perfluorooctanoic acid co-treated with perfluoro-n-nonanoic acid] results in increased expression of THBS3A mRNA (PMID 33138996)
- [perfluorooctane sulfonic acid co-treated with perfluorooctanoic acid co-treated with perfluoro-n-nonanoic acid] results in decreased expression of TIAM2A mRNA (PMID 33138996)
- [perfluorooctane sulfonic acid co-treated with perfluorooctanoic acid co-treated with perfluoro-n-nonanoic acid] results in increased expression of TIMP3 mRNA (PMID 33138996)
- [perfluorooctane sulfonic acid co-treated with perfluorooctanoic acid co-treated with perfluoro-n-nonanoic acid] results in decreased expression of TMC8 mRNA (PMID 33138996)
- [perfluorooctane sulfonic acid co-treated with perfluorooctanoic acid co-treated with perfluoro-n-nonanoic acid] results in increased expression of TMEM100 mRNA (PMID 33138996)
- [perfluorooctane sulfonic acid co-treated with perfluorooctanoic acid co-treated with perfluoro-n-nonanoic acid] results in increased expression of TMEM150C mRNA (PMID 33138996)
- [perfluorooctane sulfonic acid co-treated with perfluorooctanoic acid co-treated with perfluoro-n-nonanoic acid] results in increased expression of TMEM158 mRNA (PMID 33138996)
- [perfluorooctane sulfonic acid co-treated with perfluorooctanoic acid co-treated with perfluoro-n-nonanoic acid] results in increased expression of TMEM168B mRNA (PMID 33138996)
- [perfluorooctane sulfonic acid co-treated with perfluorooctanoic acid co-treated with perfluoro-n-nonanoic acid] results in increased expression of TMEM45A mRNA (PMID 33138996)
- [perfluorooctane sulfonic acid co-treated with perfluorooctanoic acid co-treated with perfluoro-n-nonanoic acid] results in increased expression of TNFRSFA mRNA (PMID 33138996)
- [perfluorooctane sulfonic acid co-treated with perfluorooctanoic acid co-treated with perfluoro-n-nonanoic acid] results in increased expression of TNFSF10 mRNA (PMID 33138996)
- [perfluorooctane sulfonic acid co-treated with perfluorooctanoic acid co-treated with perfluoro-n-nonanoic acid] results in increased expression of TNS2B mRNA (PMID 33138996)
- [perfluorooctane sulfonic acid co-treated with perfluorooctanoic acid co-treated with perfluoro-n-nonanoic acid] results in increased expression of TNS3 mRNA (PMID 33138996)
- [perfluorooctane sulfonic acid co-treated with perfluorooctanoic acid co-treated with perfluoro-n-nonanoic acid] results in increased expression of TSHZ3A mRNA (PMID 33138996)
- [perfluorooctane sulfonic acid co-treated with perfluorooctanoic acid co-treated with perfluoro-n-nonanoic acid] results in increased expression of TSPAN2B mRNA (PMID 33138996)
- [perfluorooctane sulfonic acid co-treated with perfluorooctanoic acid co-treated with perfluoro-n-nonanoic acid] results in increased expression of TTC28 mRNA (PMID 33138996)
- [perfluorooctane sulfonic acid co-treated with perfluorooctanoic acid co-treated with perfluoro-n-nonanoic acid] results in increased expression of TTC36 mRNA (PMID 33138996)
- [perfluorooctane sulfonic acid co-treated with perfluorooctanoic acid co-treated with perfluoro-n-nonanoic acid] results in increased expression of TUFT1A mRNA (PMID 33138996)
- [perfluorooctane sulfonic acid co-treated with perfluorooctanoic acid co-treated with perfluoro-n-nonanoic acid] results in decreased expression of UBE2O mRNA (PMID 33138996)
- [perfluorooctane sulfonic acid co-treated with perfluorooctanoic acid co-treated with perfluoro-n-nonanoic acid] results in increased expression of UBL3A mRNA (PMID 33138996)
- [perfluorooctane sulfonic acid co-treated with perfluorooctanoic acid co-treated with perfluoro-n-nonanoic acid] results in decreased expression of UNC5A mRNA (PMID 33138996)
- [perfluorooctane sulfonic acid co-treated with perfluorooctanoic acid co-treated with perfluoro-n-nonanoic acid] results in decreased expression of UNC5D mRNA (PMID 33138996)
- [perfluorooctane sulfonic acid co-treated with perfluorooctanoic acid co-treated with perfluoro-n-nonanoic acid] results in decreased expression of USF3 mRNA (PMID 33138996)
- [perfluorooctane sulfonic acid co-treated with perfluorooctanoic acid co-treated with perfluoro-n-nonanoic acid] results in increased expression of VAT1 mRNA (PMID 33138996)
- [perfluorooctane sulfonic acid co-treated with perfluorooctanoic acid co-treated with perfluoro-n-nonanoic acid] results in increased expression of VAV1 mRNA (PMID 33138996)
- [perfluorooctane sulfonic acid co-treated with perfluorooctanoic acid co-treated with perfluoro-n-nonanoic acid] results in increased expression of VEGFC mRNA (PMID 33138996)
- [perfluorooctane sulfonic acid co-treated with perfluorooctanoic acid co-treated with perfluoro-n-nonanoic acid] results in increased expression of VEGFD mRNA (PMID 33138996)
- [perfluorooctane sulfonic acid co-treated with perfluorooctanoic acid co-treated with perfluoro-n-nonanoic acid] results in increased expression of VGLL4B mRNA (PMID 33138996)
- [perfluorooctane sulfonic acid co-treated with perfluorooctanoic acid co-treated with perfluoro-n-nonanoic acid] results in increased expression of WASA mRNA (PMID 33138996)
- [perfluorooctane sulfonic acid co-treated with perfluorooctanoic acid co-treated with perfluoro-n-nonanoic acid] results in increased expression of WDR17 mRNA (PMID 33138996)
- [perfluorooctane sulfonic acid co-treated with perfluorooctanoic acid co-treated with perfluoro-n-nonanoic acid] results in increased expression of WNT7AA mRNA (PMID 33138996)
- [perfluorooctane sulfonic acid co-treated with perfluorooctanoic acid co-treated with perfluoro-n-nonanoic acid] results in increased expression of XPNPEP2 mRNA (PMID 33138996)
- [perfluorooctane sulfonic acid co-treated with perfluorooctanoic acid co-treated with perfluoro-n-nonanoic acid] results in increased expression of YRK mRNA (PMID 33138996)
- [perfluorooctane sulfonic acid co-treated with perfluorooctanoic acid co-treated with perfluoro-n-nonanoic acid] results in increased expression of ZBTB46 mRNA (PMID 33138996)
- [perfluorooctane sulfonic acid co-treated with perfluorooctanoic acid co-treated with perfluoro-n-nonanoic acid] results in decreased expression of ZFAT mRNA (PMID 33138996)
- [perfluorooctane sulfonic acid co-treated with perfluorooctanoic acid co-treated with perfluoro-n-nonanoic acid] results in increased expression of ZNF503 mRNA (PMID 33138996)
- [perfluorooctane sulfonic acid co-treated with perfluorooctanoic acid co-treated with perfluoro-n-nonanoic acid] results in decreased expression of ZNF646 mRNA (PMID 33138996)
